CNTNAP2
Organism: Homo sapiens

Complexes listed under this subunit:
- CNTN2_CNTNAP2: CNTN2, CNTNAP2 [CellChatDB, Cellinker]